TAK1 complex
Homo sapiens, CORUM

TAK1 complex stimulates IKK/NF-kappaB in the presence of UBC13-UEV1A complex and TRAF6.

Synonyms: TRIKA2 protein kinase complex (TAK1, TAB1, TAB2)
Functions: protein phosphorylation; canonical NF-kappaB signal transduction; JNK cascade
Cell line: HeLa cells; HEK293 cells
Purification: coimmunoprecipitation; chromatography technology
Reference: PMID 11460167

Subunits (3):
- MAP3K7 (mitogen-activated protein kinase kinase kinase 7): Mitogen-activated protein kinase kinase kinase 7
- TAB1 (TGF-beta activated kinase 1 (MAP3K7) binding protein 1): TGF-beta-activated kinase 1 and MAP3K7-binding protein 1
- TAB2 (TGF-beta activated kinase 1 (MAP3K7) binding protein 2): TGF-beta-activated kinase 1 and MAP3K7-binding protein 2
